Pathway figure: Schematic illustration of LEF1/CYLD and cIAPs in the modulation of RIP1 deubiquitination and triggering of apoptosis via caspase-8
Paper: The LEF1/CYLD axis and cIAPs regulate RIP1 deubiquitination and trigger apoptosis in selenite-treated colorectal cancer cells. P Wu, et al. Cell Death Dis. 2014 Feb;5(2):e1085. PMC3944232, F7
Possible Homo sapiens genes, matched automatically to the figure's text: CYLD, LEF1, BID

Caption: Schematic illustration of LEF1/CYLD and cIAPs in the modulation of RIP1 deubiquitination and triggering of apoptosis via caspase-8. Selenite treatment caused the upregulation of CYLD transcription via LEF1 and cIAP degradation, which triggered RIP deubiquitination and subsequent caspase-8 activation. Activated caspase-8 cleaved the cytoplasmic protein Bid to generate tBid, which translocated to the mitochondria and triggered the endogenous apoptosis pathway. In addition, caspase-8 initiated the extrinsic apoptosis pathway through direct activation of executioner caspases
